Delavirdine Predicted Metabolism Pathway new (PW176017)

Organism: Homo sapiens
Category: Metabolic

Proteins:
Cytochrome P450 3A4 (CYP3A4, P08684)

Compounds and other labels in the diagram:
Delavirdine; Liver

Summary:
Metabolites of Delavirdine are predicted with biotransformer.

References:
PMID 35536252